Organism: Pseudomonas aeruginosa PAO1
Source: PAMDB

Proteins:
probable acid phosphatase (PA0190)

Metabolites:
H2O; phosphate

Pathway: phosphate acquisition (PWY-6348)